Reaction catalysed:
- P(1),P(4)-bis(5'-guanosyl) tetraphosphate + H2O = GMP + GTP + 2 H(+)
Rhea reactions: P(1),P(4)-bis(5'-guanosyl) tetraphosphate + H2O = GMP + GTP + 2 H(+) (RHEA:22484)
Cofactors recorded on its proteins: Ni(2+) (25), a divalent metal cation (5), Mn(2+) (1)

Swiss-Prot proteins (32 in 32 organisms):
- Anoxybacillus flavithermus (strain DSM 21510 / WK1): prpE (B7GLK2)
- Arabidopsis thaliana (Mouse-ear cress): NUDT25 (Q9C6Z2)
- Bacillus anthracis: prpE (Q81TQ0)
- Bacillus anthracis (strain A0248): prpE (C3P3Q5)
- Bacillus anthracis (strain CDC 684 / NRRL 3495): prpE (C3LBR5)
- Bacillus cereus (strain 03BB102): prpE (C1ELB5)
- Bacillus cereus (strain AH187): prpE (B7I0B6)
- Bacillus cereus (strain AH820): prpE (B7JEP5)
- Bacillus cereus (strain ATCC 10987 / NRS 248): prpE (Q73BU4)
- Bacillus cereus (strain ATCC 14579 / DSM 31 / CCUG 7414 / JCM 2152 / NBRC 15305 / NCIMB 9373 / NCTC 2599 / NRRL B-3711): prpE (Q81GJ7)
- Bacillus cereus (strain B4264): prpE (B7HGW3)
- Bacillus cereus (strain G9842): prpE (B7ILE8)
- Bacillus cereus (strain Q1): prpE (B9IU03)
- Bacillus cereus (strain ZK / E33L): prpE (Q63EG2)
- Bacillus cytotoxicus (strain DSM 22905 / CIP 110041 / 391-98 / NVH 391-98): prpE (A7GM94)
- Bacillus licheniformis (strain ATCC 14580 / DSM 13 / JCM 2505 / CCUG 7422 / NBRC 12200 / NCIMB 9375 / NCTC 10341 / NRRL NRS-1264 / Gibson 46): prpE (Q65LA0)
- Bacillus mycoides (strain KBAB4) (Bacillus weihenstephanensis): prpE (A9VJS5)
- Bacillus subtilis (strain 168): prpE (O31614)
- Bacillus thuringiensis (strain Al Hakam): prpE (A0RB32)
- Bacillus thuringiensis subsp. konkukian (strain 97-27): prpE (Q6HLX9)
- Bacillus velezensis (strain DSM 23117 / BGSC 10A6 / LMG 26770 / FZB42) (Bacillus amyloliquefaciens subsp. plantarum): prpE (A7Z3F2)
- Bos taurus (Bovine): NUDT2 (Q29RJ1)
- Geobacillus kaustophilus (strain HTA426): prpE (Q5L1R3)
- Geobacillus sp. (strain WCH70): prpE (C5D7A6)
- Geobacillus thermodenitrificans (strain NG80-2): prpE (A4IL88)
- Halalkalibacterium halodurans (strain ATCC BAA-125 / DSM 18197 / FERM 7344 / JCM 9153 / C-125) (Bacillus halodurans): prpE (Q9K907)
- Homo sapiens (Human): NUDT2 (P50583)
- Mus musculus (Mouse): Nudt2 (P56380)
- Oceanobacillus iheyensis (strain DSM 14371 / CIP 107618 / JCM 11309 / KCTC 3954 / HTE831): prpE (Q8ERS7)
- Rattus norvegicus (Rat): Nudt2 (Q6PEC0)
- Schizosaccharomyces pombe (strain 972 / ATCC 24843) (Fission yeast): aph1 (P49776)
- Sus scrofa (Pig): NUDT2 (P50584)

This is EC 3.6.1.17, bis(5'-nucleosyl)-tetraphosphatase (asymmetrical).
Other names: Ap4Aase; Ap4A hydrolase; bis(5'-adenosyl)-tetraphosphatase; bis(5'-guanosyl)-tetraphosphatase; diadenosine 5',5'''-P(1),P(4)-tetraphosphate asymmetrical hydrolase; diadenosinetetraphosphatase (asymmetrical); diguanosinetetraphosphatase (asymmetrical); dinucleosidetetraphosphatase (asymmetrical)
Class: Hydrolases (EC 3.-.-.-) > Acting on acid anhydrides (EC 3.6.-.-) > In phosphorus-containing anhydrides (EC 3.6.1.-)
Comments:
- Also acts on bis(5'-xanthosyl)-tetraphosphate and, more slowly, on bis(5'-adenosyl)-tetraphosphate and bis(5'-uridyl)-tetraphosphate (cf. EC 3.6.1.41).
